Organism: Halobacterium salinarum (strain ATCC 700922 / JCM 11081 / NRC-1) (Halobacterium halobium)

Sub-pathway: CTP from cytidine
Step 1 of 3: Uridine kinase, gene udk (VNG_1219G), UniProt Q9HQC9, EC 2.7.1.48
  uridine + ATP = UMP + ADP + H(+) [RHEA:16825]
  cytidine + ATP = CMP + ADP + H(+) [RHEA:24674]
  Location: Cytoplasm
  Evidence for the pathway: by sequence model

Pathway: CTP biosynthesis via salvage pathway (pyrimidine metabolism) in Halobacterium salinarum (strain ATCC 700922 / JCM 11081 / NRC-1) (Halobacterium halobium).
